Organism: Bacillus cereus (strain Q1)

Member: Lipoprotein signal peptidase, gene lspA (BCQ_3679), UniProt B9IVX0, EC 3.4.23.36
  Release of signal peptides from bacterial membrane prolipoproteins. Hydrolyzes -Xaa-Yaa-Zaa-|-(S,diacylglyceryl)Cys-, in which Xaa is hydrophobic (preferably Leu), and Yaa (Ala or Ser) and Zaa (Gly or Ala) have small, neutral side chains.
  Location: Cell membrane; Multi-pass membrane protein
  Evidence for the pathway: by sequence model

Pathway: lipoprotein biosynthesis (signal peptide cleavage) (protein modification) in Bacillus cereus (strain Q1).
